Organism: Homo sapiens
EC: 3.6.5.-
Location: Cytoplasmic
General function: Involved in GTPase activity
Specific function: Binds GTP, GDP and GMP
Domains: GBP (PF02263), GBP_C (PF02841)

## Associated metabolites
Guanosine triphosphate

## Gene Ontology
Function: nucleotide binding; gtpase activity; gtp binding; guanyl ribonucleotide binding; guanyl nucleotide binding; nucleoside-triphosphatase activity; purine nucleotide binding; pyrophosphatase activity; hydrolase activity, acting on acid anhydrides, in phosphorus-containing anhydrides; hydrolase activity, acting on acid anhydrides; hydrolase activity; catalytic activity; binding

## References
PMID 14702039, PMID 15489334, PMID 16710414, PMID 17974005

Protein: Guanylate-binding protein 6 (gene GBP6, UniProt Q6ZN66, HMDBP08418, locus 1p22.2); also called GBP-6, GTP-binding protein 6, Guanine nucleotide-binding protein 6